Curated chemical-gene interactions, Comparative Toxicogenomics Database
Organism: Homo sapiens

The compound results in increased expression of mRNA:
- CGB3, CYP19A1 (PMID 15941851)

The compound results in increased secretion of protein:
- CGB3 (PMID 15941851)

Interactions in context:
- [the compound results in increased abundance of diphenyltin] affects the reaction [C8G protein binds to triphenyltin] (PMID 38614317)
- the compound binds to and results in increased activity of PPARG protein (PMID 19497422)
- the compound inhibits the reaction [Rosiglitazone binds to PPARG protein] (PMID 19497422)
- the compound inhibits the reaction [triphenyltin chloride binds to PPARG protein] (PMID 19497422)

Compound: diphenyltin chloride (MeSH C086664)
